Organism: Shewanella denitrificans OS217
Source: RegPrecise 3
Regulator type: RNA regulatory element
Size: 6 genes in 1 operons
Method: comparative genomics reconstruction; positions are relative to the first gene's start codon

Regulated operons:
- trpE-trpG-trpD-trpC-trpB-trpA. Element: TTTCTTGGTGGTGGC... at -182 (score 45.9). Genes: trpE (Sden_2450): Anthranilate synthase, aminase component (EC 4.1.3.27) # TrpAa; trpG (Sden_2451): Anthranilate synthase, amidotransferase component (EC 4.1.3.27) # TrpAb; trpD (Sden_2452): Anthranilate phosphoribosyltransferase (EC 2.4.2.18); trpC (Sden_2453): Indole-3-glycerol phosphate synthase (EC 4.1.1.48) / Phosphoribosylanthranilate isomerase (EC 5.3.1.24); trpB (Sden_2454): Tryptophan synthase beta chain (EC 4.2.1.20); trpA (Sden_2455): Tryptophan synthase alpha chain (EC 4.2.1.20).

Regulon: Trp_leader regulon
Biological process: Tryptophan biosynthesis
Regulator family: RF00513
Regulog: Trp_leader - Shewanellaceae
